Complement cascade (SBML model, repository nick0413/Sociofisica) (part 6 of 6)

Organism: Homo sapiens
Publication: PMID 11213801, PMID 15476920, PMID 14698228, PMID 11044372, PMID 3052276
Annotated as: Reactome R-HSA-166658, GO:0006956

In the complement cascade, a panel of soluble molecules rapidly and effectively senses a danger or damage and triggers reactions to provide a response that discriminates among foreign intruders, cellular debris, healthy and altered host cells (Ricklin D et al. 2010). Complement proteins circulate in the blood stream in functionally inactive states. When triggered the complement cascade generates enzymatically active molecules (such as C3/C5 convertases) and biological effectors: opsonins (C3b, C3d and C4b), anaphylatoxins (C3a and C5a), and C5b, which initiates assembly of the lytic membrane attack complex (MAC). Three branches lead to complement activation: the classical, lectin and alternative pathways (Kang YH et al. 2009; Ricklin D et al. 2010). The classical pathway is initiated by C1 complex binding to immune complexes, pentraxins or other targets such as apoptotic cells leading to cleavage of C4 and C2 components and formation of the classical C3 convertase, C4bC2a. The lectin pathway is activated by binding of mannan-binding lectin (MBL) to repetitive carbohydrate residues, or by binding of ficolins to carbohydrate or acetylated groups on target surfaces. MBL and ficolins interact with MBL-associated serine proteases (MASP) leading to cleavage of C4 and C2 and formation of the classical C3 convertase, C4bC2a. The alternative pathway is spontaneously activated by the hydrolysis of the internal thioester group of C3 to give C3(H2O). Alternative pathway activation involves interaction of C3(H2O) and/or previously generated C3b with factor B, which is cleaved by factor D to generate the alternative C3 convertases C3(H2O)Bb and/or C3bBb. All three pathways merge at the proteolytic cleavage of component C3 by C3 convertases to form opsonin C3b and anaphylatoxin C3a. C3b covalently binds to glycoproteins scattered across the target cell surface. This is followed by an amplification reaction that generates additional C3 convertases and deposits more C3b at the local site. C3b can also bind to C3 convertases switching them to C5 convertases, which mediate C5 cleavage leading to MAC formation. Thus, the activation of the complement system leads to several important outcomes: opsonization of target cells to enhance phagocytosis, lysis of target cells via membrane attack complex (MAC) assembly on the cell surface, production of anaphylatoxins C3a/C5a involved in the host inflammatory response, C5a-mediated leukocyte chemotaxis, and clearance of antibody-antigen complexes. The complement system is able to distinguish between pathological and physiological challenges, i.e. the outcomes of complement activation are predetermined by the trigger and are tightly tuned by a combination of initiation events with several regulatory mechanisms. These regulatory mechanisms use soluble (e.g., C4BP, CFI and CFH) and membrane-bound regulators (e.g., CR1, CD46(MCP), CD55(DAF) and CD59) and are coordinated by complement receptors such as CR1, CR2, etc. In response to microbial infection complement activation results in flagging microorganisms with opsonins for facilitated phagocytosis, formation of MAC on cells such as Gram-negative bacteria leading to cell lysis, and release of C3a and C5a to stimulate downstream immune responses and to attract leukocytes. Most pathogens can be eliminated by these complement-mediated host responses, though some pathogenic microorganisms have developed ways of avoiding complement recognition or blocking host complement attack resulting in greater virulence (Lambris JD et al. 2008; Serruto D et al. 2010). All three complement pathways (classical, lectin and alternative) have been implicated in clearance of dying cells (Mevorach D et al. 1998; Ogden CA et al. 2001; Gullstrand B et al.2009; Kemper C et al. 2008). Altered surfaces of apoptotic cells are recognized by complement proteins leading to opsonization and subsequent phagocytosis. In contrast to pathogens, apoptotic cells are believed to induce only a limited complement activation by allowing opsonization of altered surfaces but restricting the terminal pathway of MAC formation (Gershov D et al. 2000; Braunschweig A and Jozsi M 2011). Thus, opsonization facilitates clearance of dying cells and cell debris without triggering danger signals and further inflammatory responses (Fraser DA et al. 2007, 2009; Benoit ME et al. 2012). C1q-mediated complement activation by apoptotic cells has been shown in a variety of human cells: keratinocytes, human umbilical vein endothelial cells (HUVEC), Jurkat T lymphoblastoid cells, lung adenocarcinoma cells (Korb LC and Ahearn JM 1997; Mold C and Morris CA 2001; Navratil JS et al. 2001; Nauta AJ et al. 2004). In addition to C1q the opsonization of apoptotic Jurkat T cells with MBL also facilitated clearance of these cells by both dendritic cells (DC) and macrophages (Nauta AJ et al. 2004). Also C3b, iC3b and C4b deposition on apoptotic cells as a consequence of activation of the complement cascade may promote complement-mediated phagocytosis. C1q, MBL and cleavage fragments of C3/C4 can bind to several receptors expressed on macrophages (e.g. cC1qR (calreticulin), CR1, CR3, CR4) suggesting a potential clearance mechanism through this interaction (Mevorach D et al. 1998; Ogden CA et al. 2001). Apoptosis is also associated with an altered expression of complement regulators on the surface of apoptotic cells. CD46 (MCP) bound to the plasma membrane of a healthy cell protects it from complement-mediated attack by preventing deposition of C3b and C4b, and reduced expression of CD46 on dying cells may lead to enhanced opsonization (Elward K et al. 2005). Upregulation of CD55 (DAF) and CD59 on apoptotic cell surfaces may protect damaged cells against complement mediated lysis (Pedersen ED et al. 2007; Iborra A et al. 2003; Hensel F et al. 2001). In addition, fluid-phase complement regulators such as C4BP, CFH may also inhibit lysis of apoptotic cells by limiting complement activation (Trouw LA et al 2007; Braunschweig A and Jozsi M. 2011). Complement facilitates the clearance of immune complexes (IC) from the circulation (Chevalier J and Kazatchkine MD 1989; Nielsen CH et al. 1997). Erythrocytes bear clusters of complement receptor 1 (CR1 or CD35), which serves as an immune adherence receptor for C3 and/or C4 fragments deposited on IC that are shuttled to liver and spleen, where IC are transferred and processed by tissue macrophages through an Fc receptor-mediated process. Complement proteins are always present in the blood and a small percentage spontaneously activate. Inappropriate activation leads to host cell damage, so on healthy human cells any complement activation or amplification is strictly regulated by surface-bound regulators that accelerate decay of the convertases (CR1, CD55), act as a cofactor for the factor I (CFI)-mediated degradation of C3b and C4b (CR1, CD46), or prevent the formation of MAC (CD59). Soluble regulators such as C4BP, CFH and FHL1 recognize self surface pattern-like glycosaminoglycans and further impair activation. Complement components interact with other biological systems. Upon microbial infection complement acts in cooperation with Toll-like receptors (TLRs) to amplify innate host defense. Anaphylatoxin C5a binds C5a receptor (C5aR) resulting in a synergistic enhancement of the TLR and C5aR-mediated proinflammatory cytokine response to infection. This interplay is negatively modulated by co-ligation of TLR and the second C5a receptor, C5L2, suggesting the existence of complex immunomodulatory interactions (Kohl J 2006; Hajishengallis G and Lambris JD 2010). In addition to C5aR and C5L2, complement receptor 3 (CR3) facilitates TLR2 or TLR4 signaling pathways by promoting a recruitment of their sorting adaptor TIRAP (MAL) to the receptor complex (van Bruggen R et al. 2007; Kagan JC and Medzhitov R 2006). Complement may activate platelets or facilitate biochemical and morphological changes in the endothelium potentiating coagulation and contributing to homeostasis in response to injury (Oikonomopoulou K et al. 2012). The interplay of complement and coagulation also involves cleavage of C3 and C5 convertases by coagulation proteases, generating biologically active anaphylatoxins (Amara U et al. 2010). Complement is believed to link the innate response to both humoral and cell-mediated immunity (Toapanta FR and Ross TM 2006; Mongini PK et al. 1997). The majority of published data is based on experiments using mouse as a model organism. Further characterization of the influence of complement on B or T cell activation is required for the human system, since differences between murine models and the human system are not yet fully determined. Complement is also involved in regulation of mobilization and homing of hematopoietic stem/progenitor cells (HSPCs) from bone marrow to the circulation and peripheral tissue in order to accommodate blood cell replenishment (Reca R et al. 2006). Thus, the complement syst

48. C5b binds C6: C5b [extracellular region] [extracellular region] + C6 [extracellular region] [extracellular region] => C5b:C6 [extracellular region] [extracellular region]
   Reactome R-HSA-173705, PMID 3052276
   The C5b fragment binds C6.
49. Factor B binds to C3(H2O): C3(H2O) [extracellular region] [extracellular region] + CFB(26-764) [extracellular region] [extracellular region] => C3(H2O):CFB [extracellular region] [extracellular region]
   Reactome R-HSA-173740, PMID 279011
   Thioester bond hydrolysis causes conformational rearrangements that give C3(H2O) the ability to bind Factor B (Schreiber et al. 1978). The spontaneous hydrolysis rate of C3 under physiological conditions and temperature is about l% per hour, thus the C3b-like properties of C3(H2O) provide a continuous low level initiation of the alternative pathway of complement activation (Pangburn and Muller-Eberhard 1983).
50. C3 convertases spontaneously dissociate: C3 convertases [plasma membrane] [extracellular region] => C3(H2O) [extracellular region] [extracellular region] + 3 C3b [extracellular region] [extracellular region] + Cell surface:C4b:C2a [plasma membrane] [plasma membrane] + 3 CFB(260-764) [extracellular region] [extracellular region] + Cell surface:C4b [plasma membrane] [plasma membrane] + Properdin oligomer [extracellular region] [extracellular region] + C2a [extracellular region] [extracellular region]
   Reactome R-HSA-981621, PMID 978134, PMID 6906228
   C3b:Bb is naturally labile with a half-life of ~90 s. unless bound to properdin on the cell surface (Medicus et al. 1976). C4bC2a is also unstable, lasting at best a few minutes (Kerr et al. 1980). Decay is associated with the release of the Bb or C2a fragments respectively into the fluid phase. The liberated C3b/C4b is able to re-bind Bb/C2a if Factor B/C2 are present.
51. CD55 (DAF) binds C3bBb, C4bC2a: 2 CD55 [plasma membrane] [plasma membrane] + C4bC2a, C3bBb [plasma membrane] [plasma membrane] => CD55:C3 convertase complexes [plasma membrane] [plasma membrane]
   Reactome R-HSA-981535, PMID 2420889, PMID 17182573, PMID 11694537
   Decay-accelerating-factor (DAF, CD55) is a membrane- bound complement regulatory protein that inhibits autologous complement cascade activation. It is expressed on all cells that are in close contact with serum complement proteins, but also on cells outside the vascular space and on tumour cells. DAF binds to C3bBb and C4bC2a on cell surfaces, accelerating their dissociation and thereby inhibiting the amplification of complement. DAF can bind C3b and Bb, and must bind both for efficient decay acceleration. Although it can bind the inactive proenzymes C3b and C4b, the regulatory function of DAF is believed to be inhibition of activated C3 convertase enzymes (Harris et al. 2007).
52. C4b binding protein binds C4bC2a: C4b-binding protein [plasma membrane] [plasma membrane] + 7 Cell surface:C4b:C2a [plasma membrane] [plasma membrane] => C4 binding protein:C4bC2a [plasma membrane] [plasma membrane]
   Reactome R-HSA-981648, PMID 293746
   C4 binding protein accelerates the decay of C4bC2a in a dose-dependent fashion, without causing degradation of C4b, and is presumed to bind to the convertase to mediate this effect.
53. Clusterin binds C5b-C7, C8, C9: C5b:C6:C7, C8, C9 [extracellular region] [extracellular region] + CLU [extracellular region] [extracellular region] => CLU:C5b:C6:C7, C8, C9 [extracellular region] [extracellular region]
   Reactome R-HSA-8852580, PMID 8345200, PMID 2489042, PMID 1660393, PMID 2780565, PMID 2601725
   Clusterin is a dimer of two fragments of the same translation product, which are disulfide bonded by five cysteines on each peptide (Tobe et al. 1991). It is able to modulate the terminal complement cascade in vitro and prevent cellular lysis by the membrane attack complex (MAC), C5b-9. Clusterin forms complexes with C5b:C6:C7, or C5b:C6:C7:C8 or C5b:C6:C7:C8:C9, as the proteins assemble into the amphiphilic MAC. Clusterin binding renders the complexes soluble and lytically inactive (Jenne and Tschopp 1989, Choi et al. 1989, Murphy et al. 1989, Tschopp et al. 1993).
54. Formation of classic pathway C5 convertase: Cell surface:C3b [plasma membrane] [plasma membrane] + Cell surface:C4b:C2a [plasma membrane] [plasma membrane] => C4b:C2a:C3b [plasma membrane] [plasma membrane]
   Reactome R-HSA-173636, PMID 12878586, PMID 9642242
   C5 convertases are serine proteases that cleave C5 with high efficiency; the C3 convertases can cleave C5 but have a poor affinity for C5, with a Km of 6-9 microM. The high affinity C5 convertases are generated when the low affinity C3/C5 convertases such as C4b:C2a deposit C3b by cleaving native C3. These C3b-containing C3/C5 convertases have Km values of 0.005 microM, well below the normal concentration of C5 in blood (0.37 microM). They have very low Vmax rates, just one C5 cleaved per 1–4 min per enzyme (Rawal and Pangburn 1998).
55. Vitronectin (VTN) binds to C5b:C6:C7: VTN [extracellular region] [extracellular region] + C5b:C6:C7 [extracellular region] [extracellular region] => VTN:C5b:C6:C7 [extracellular region] [extracellular region]
   Reactome R-HSA-2530453, PMID 7542572, PMID 2466593, PMID 2465906
   Vitronectin interacts with C5b:C6:C7 complex preventing it from the binding with the cell membrane
56. MBL binds to repetitive carbohydrate structures on the surfaces of viruses, bacteria, fungi, and protozoa: 4 Ca2+ [extracellular region] [extracellular region] + Bacterial mannose surface pattern [plasma membrane] [plasma membrane] + MBL2 dodecamer:MASP1 dimer:MASP2-1 dimer [extracellular region] [extracellular region] => MBL2 dodecamer:MASP1 dimer:MASP2-1 dimer:Bacterial mannose surface pattern:4xCa2+ [plasma membrane] [plasma membrane]
   Reactome R-HSA-166721, PMID 10639434, PMID 15728497, PMID 15199963, PMID 11532276
   The MBL polypeptide chain consists of a short N-terminal cysteine-rich region, a collagen-like region comprising 19 Gly-X-Y triplets, a 34-residue hydrophobic stretch, and a C-terminal C-type lectin domain. MBL monomers associate via their cysteine-rich and collagen-like regions to form homotrimers, and these in turn associate into oligomers. The predominant oligomers found in human serum contain three (MBL-I) or four (MBL-II) homotrimers (Fujita et al. 2004, Teillet et al. 2005). Extracellular MBL oligomers circulate as complexes with MASP1/2. In the presence of Ca2+, the carbohydrate recognition domain (CRD) of MBL binds carbohydrates with 3- and 4- OH groups in the pyranose ring, such as mannose and N-acetyl-D-glucosamine. Such motifs occur on the surfaces of viruses, bacteria, fungi an
57. Thrombin, ELANE cleave C5: C5 [extracellular region] [extracellular region] => C5bT [extracellular region] [extracellular region] + C5aT [extracellular region] [extracellular region]
   catalyst: Activated thrombin, (ELANE) [extracellular region] [extracellular region]
   Reactome R-HSA-8852716, GO:0004252, EC 3.4.19.1, EC 3.4.21.1, EC 3.4.21.10, EC 3.4.21.102, EC 3.4.21.20, EC 3.4.21.21, PMID 22802338, PMID 26489954, PMID 20870944, PMID 10776801
   Thrombin, coagulation factors XIa, Xa, IXa and plasmin (Amara et al. 2010) can cleave C3 and C5 to generate C3a and C5a. Neutrophil elastase (ELANE) can cleave C5 generating an active C5a-like fragment (Vogt 2000). Under normal conditions, thrombin cleavage of C5 may not be a physiologically significant reaction (Bagic et al. 2015) but the combined action of thrombin and convertases appears to enhance the efficiency of the lytic pathway (Krisinger et al. 2012). Clotting-induced production of thrombin leads to cleavage of C5 at the atypical site R947 in the CUB domain. C5a can be released from the atypical C5a fragment (termed C5aT) by conventional C5 convertases; the truncated C5b fragment, termed C5bT, can form a C5bT-9 membrane attack complex that has significantly increased lytic activi
58. CD46 binds C4b: CD46 [plasma membrane] [plasma membrane] + Cell surface:C4b [plasma membrane] [plasma membrane] => CD46:Cell surface:C4b [plasma membrane] [plasma membrane]
   Reactome R-HSA-8951486, PMID 2481448, PMID 12055245, PMID 1910685
   Membrane cofactor protein (MCP; CD46) is a widely distributed cell surface glycoprotein that can bind C3b and C4b, which are cofactors for Complement factor I.
59. CD55 (DAF) promotes C3bBb/C4bC2a dissociation: CD55:C3 convertase complexes [plasma membrane] [plasma membrane] => CD55:C3b [plasma membrane] [plasma membrane] + CFB(260-764) [extracellular region] [extracellular region] + CD55:C4b [plasma membrane] [plasma membrane] + C2a [extracellular region] [extracellular region]
   Reactome R-HSA-977619, PMID 6238120, PMID 8786315, PMID 17182573
   Decay accelerating factor (DAF, CD55) is a widely distributed membrane protein. It accelerates the dissociation of C3bBb and C4C2a, thereby inhibiting the amplification of complement. DAF can bind C3b and Bb but must bind both for efficient decay acceleration. The regulatory function of DAF is believed to be inhibition of activated C3 convertase enzymes rather than binding of inactive proenzymes (Harris et al. 2007).
60. Formation of Classical C3 convertase (C4b:C2a complex): Cell surface:C4b [plasma membrane] [plasma membrane] + C2a [extracellular region] [extracellular region] => Cell surface:C4b:C2a [plasma membrane] [plasma membrane]
   Reactome R-HSA-166795, PMID 6019133
   C4b and C2a form a complex termed the classical pathway C3 convertase (Muller-Eberhard et al. 1967). C2a that fails to bind C4b is rapidly inactivated.
61. C5 binds C5 inhibitors: C5 inhibitors [extracellular region] [extracellular region] + C5 [extracellular region] [extracellular region] => C5:C5 inhibitors [extracellular region] [extracellular region]
   Reactome R-HSA-9691621, PMID 9171898, PMID 17989688, PMID 29649283, PMID 32065623, PMID 29259684
   Activation of the complement system significantly contributes to the pathogenesis of numerous acute and chronic diseases. Monoclonal antibodies (mAbs) that recognize the human complement protein C5 have been shown to effectively block C5 cleavage, thereby preventing the generation of pro-inflammatory complement components (Thomas et al. 1996, review Horiuchi and Tsukamoto 2016). The mAb eculizumab was the first therapeutic for patients with paroxysmal nocturnal hemoglobinuria (PNH) and atypical hemolytic uremic syndrome (Rother et al. 2007). Ravulizumab, also used to treat PNH, was engineered from eculizumab to have an inherently longer circulating half-life so as to extend dosing intervals (Sheridan et al. 2018). Tesidolumab is an investigational mAb targeting complement C5, inhibiting te
62. Hydrolysis of internal thioester in C4b: C4b [extracellular region] [extracellular region] + H2O [extracellular region] [extracellular region] => C4b with hydrolysed thioester [extracellular region] [extracellular region]
   Reactome R-HSA-2855047, PMID 8495193
   Cleavage of C4 exposes a highly reactive thioester bond on the C4b molecule. The thioester bond is rapidly inactivated by hydrolysis if C4b does not bind to the target cell surface [Sepp A et al 1993].
63. Formation of alternative pathway C5 convertase: Cell surface:C3b:Bb:Properdin [plasma membrane] [plasma membrane] + Complement factor 3 [extracellular region] [extracellular region] => C3b:Bb:C3b:Properdin  [plasma membrane] [plasma membrane] + C3a [extracellular region] [extracellular region]
   catalyst: Cell surface:C3b:Bb:Properdin [plasma membrane] [plasma membrane]
   Reactome R-HSA-174551, GO:0004252, EC 3.4.19.1, EC 3.4.21.1, EC 3.4.21.10, EC 3.4.21.102, EC 3.4.21.20, EC 3.4.21.21, PMID 950465, PMID 978134, PMID 16301317
   The complex of C3b:Factor Bb, stabilized on the cell surface by properdin, catalyzes the cleavage of C3 to yield C3b and C3a. The C3b is recruited to the C3b:Factor B complex through its interaction with properdin (Daha et al. 1976; Medicus et al. 1976; Hourcade 2006), yielding the alternate C5 convertase.
64. Activation of C1s: Antigen:IgG:C1Q:2x Activated C1R:2xC1S [plasma membrane] [plasma membrane] => Antigen:IgG:C1Q:2x Activated C1R:2x Activated C1S [plasma membrane] [plasma membrane]
   catalyst: Antigen:IgG:C1Q:2x Activated C1R:2xC1S [plasma membrane] [plasma membrane]
   Reactome R-HSA-173631, GO:0004252, EC 3.4.19.1, EC 3.4.21.1, EC 3.4.21.10, EC 3.4.21.102, EC 3.4.21.20, EC 3.4.21.21, PMID 814163
   In this irreversible reaction, the activated C1r subunit of the C1:antibody:antigen complex cleaves the C1s subunit of the complex, activating it in turn (Ziccardi and Cooper 1976). The resulting complex is a C4 activator.
65. C8 binds C5b:C6:C7: C5b:C6:C7 [plasma membrane] [plasma membrane] + C8 [extracellular region] [extracellular region] => C5b:C6:C7:C8 [plasma membrane] [plasma membrane]
   inhibitor: CLU:C5b:C6:C7, C8, C9 [extracellular region] [extracellular region]
   Reactome R-HSA-173723, PMID 3052276, PMID 7204401, PMID 6602341, PMID 21850539, PMID 3597774, PMID 11594456
   Recruitment of the C8 trimeric complex is mediated by the C8 beta chain (Monahan and Sodetz 1981). Binding enables C8 to undergo necessary conformational rearrangements that allow the C8 alpha chain to penetrate into the hydrophobic core of the lipid bilayer (Stecket et al. 1983, Weiland et al. 2014), firmly anchoring the C5b:C6:C7:C8 complex to the target cell membrane. A functional membrane pore can be formed by the C5b:C6:C7:C8 complex (Boyle et al. 1976, Tegla et al. 2011). These pores are small and unstable but can cause cell lysis if present in sufficient number (Martin et al. 1987). They also increase cytosolic free Ca2+ concentration and thereby stimulate signalling pathways (Koski et al. 1983, Niculescu and Rus 2001).
66. Factor B binds to surface-associated C3b: Cell surface:C3b [plasma membrane] [plasma membrane] + CFB(26-764) [extracellular region] [extracellular region] => Cell surface:C3b:CFB [plasma membrane] [plasma membrane]
   Reactome R-HSA-183126, PMID 3052276, PMID 279011
   C3b on a surface binds Factor B from solution to form a complex (Schreiber et al. 1978; Muller-Eberhard 1988).
67. Ficolin-1 binds to molecular patterns on the target cell surface: 4 Ca2+ [extracellular region] [extracellular region] + FCN1 ligands [plasma membrane] [plasma membrane] + FCN1 dodecamer:MASP1 dimer:MASP2-1 dimer [extracellular region] [extracellular region] => FCN1 ligands:FCN1 dodecamer:MASP1 dimer:MASP2-1 dimer:4xCa2+ [plasma membrane] [plasma membrane]
   Reactome R-HSA-2855125, PMID 11012776, PMID 20400674, PMID 18343499, PMID 20375634, PMID 21730084, PMID 16116205
   Ficolin-1 (M-ficolin or FCN1) was shown to localize at the cell surface of circulating monocytes and granulocytes, despite lacking an obvious transmembrane domain, (Teh C et al. 2000; Honore C et al. 2010). Ficolin-1 has also been found in human plasma (Honore C et al. 2008; Wittenborn T et al. 2010; Kjaer TR et al. 2011). Monocytes and macrophages, but not immature dendritic cells were reported to secrete Ficolin-1 into the serum (Honore C et al. 2010). Moreover, early studies revealed its presence in secretory granules of peripheral blood monocytes and granulocytes (Liu Y et al. 2005). Soluble Ficolin-1 was found to form a complex with MASP2, while cell surface-bound Ficolin-1 did not associate with MASP (Honore C et al. 2010; Kjaer TR et al. 2011).Ficolin-1 specifically recognizes siali
68. Displacement of C2a/Bb by CR1: CR1:C3bBb, C4bC2a complexes [plasma membrane] [plasma membrane] => CFB(260-764) [extracellular region] [extracellular region] + CR1:C3b [plasma membrane] [plasma membrane] + CR1:C4b [plasma membrane] [plasma membrane] + C2a [extracellular region] [extracellular region]
   Reactome R-HSA-977629, PMID 293688, PMID 11694537, PMID 10531307
   Complement Receptor 1 (CR1) displaces the activated enzyme components Bb and C2a from the conventional and alternative C3 convertases C4bC2a and C3bBb, respectivley.
69. Conversion of C2 into C2a and C2b: C2 [extracellular region] [extracellular region] => C2b [extracellular region] [extracellular region] + C2a [extracellular region] [extracellular region]
   catalyst: C4 activators [plasma membrane] [plasma membrane]
   Reactome R-HSA-166792, GO:0004252, EC 3.4.19.1, EC 3.4.21.1, EC 3.4.21.10, EC 3.4.21.102, EC 3.4.21.20, EC 3.4.21.21, PMID 12396008, PMID 10925294, PMID 70787, PMID 6019133
   C2 is cleaved into the large C2a and the small C2b fragment. This irreversible, extracellular reaction can be catalyzed by activated MBL, generated through the lectin pathway of complement activation (Vorup-Jensen et al. 2000), and by activated C1, generated through the classical pathway (Nasagawa and Stroud 1977). N.B. Early literature refers to the larger fragment of C2 as C2a. However, complement scientists decided that the smaller of all C fragments should be designated with an 'a', the larger with a 'b', changing the nomenclature for C2. For this reason recent literature may refer to the larger C2 fragment as C2b, and the classical C3 convertase as C4bC2b. Throughout this pathway, Reactome uses the current (Feb 2012) Uniprot names which adhere to the original naming practice.
70. Factor H binds to membrane-associated C3b: Cell surface:C3b [plasma membrane] [plasma membrane] + CFH, CFHR3 [extracellular region] [extracellular region] => Cell surface:FH,FHR3:C3b [plasma membrane] [plasma membrane]
   stimulator: CFH:Host cell surface [plasma membrane] [plasma membrane]
   Reactome R-HSA-981728, PMID 1067618
   Factor H (CFH) regulates the alternative pathway C3 convertase C3bBb and its C3b component both in plasma and at host cell surfaces. CFH binds to membrane-associated C3b, competing with Factor B and thereby preventing formation of the active C3 convertase C3bBb. In addition, it acts as a cofactor for the Factor I-mediated proteolytic inactivation of C3b to iC3b.
71. CR2:C3d,C3dg,iC3b binds CD19:CD81: CR2:C3d,C3dg,iC3b [plasma membrane] [plasma membrane] + CD19:CD81 [plasma membrane] [plasma membrane] => CR2:C3d,C3dg,iC3b:CD19:CD81 [plasma membrane] [plasma membrane]
   Reactome R-HSA-8853252, PMID 7690834
   Complement receptor CR2 (CD21), having bound to C3d, Cdg or 1C3b, forms the B cell co-receptor complex with CD19 and CD81 (Matsumoto et al. 1993).
72. Properdin stabilizes C3b:Bb bound to cell surfaces: Cell surface:C3b:Bb [plasma membrane] [plasma membrane] + Properdin oligomer [extracellular region] [extracellular region] => Cell surface:C3b:Bb:Properdin [plasma membrane] [plasma membrane]
   Reactome R-HSA-173754, PMID 3421908, PMID 6707020, PMID 978134, PMID 16301317, PMID 23901101
   C3b:Bb is naturally labile with a half-life of ~90 s; association of the complex with properdin extends the half-life to ~30 min. (Medicus et al. 1976). Properdin is found in the blood as a mixture of multivalent oligomers: 30% dimers, 45% trimers, 10% tetramers, and 15% higher oligomers. Monomers associate with one another in a head-to-tail arrangement, producing closed circular structures (Smith et al. 1984; Alcorlo M et al. 2013). These features suggest that the properdin oligomer associated with a C3b:Bb complex on a surface such as a cell membrane can facilitate recruitment of additional C3b:Bb complexes to the site (Farries et al. 1988; Hourcade 2006).